# mutansucrase
EC 2.4.1.372
Class: Transferases > Glycosyltransferases > Hexosyltransferases
Systematic name: sucrose:(1->3)-alpha-D-glucan 3-alpha-D-glucosyltransferase
Also called: gtfJ (gene name)

[Reaction]
* sucrose + [(1->3)-alpha-D-glucosyl]n = D-fructose + [(1->3)-alpha-D-glucosyl]n+1

[Reactions in KEGG]
* Sucrose + 1,3-alpha-D-Glucan(n) <=> D-Fructose + 1,3-alpha-D-Glucan(n+1) (R12527)

[Substrates]
* sucrose; [(1->3)-alpha-D-glucosyl]n

[Products]
* D-fructose; [(1->3)-alpha-D-glucosyl]n+1

[Comment]
* The glucansucrases transfer a D-glucosyl residue from sucrose to a glucan chain. They are classified based on the linkage by which they attach the transferred residue. In some cases, in which the enzyme forms more than one linkage type, classification relies on the relative proportion of the linkages that are generated. This enzyme extends the glucan chain by an alpha(1->3) linkage.

[Orthologs]
* mutansucrase (gtfJ, K23974)

[History]
* EC 2.4.1.372 created 2019

[References]
* Simpson CL et al. Four glucosyltransferases, GtfJ, GtfK, GtfL and GtfM, from Streptococcus salivarius ATCC 25975. Microbiology 141 ( Pt 6):1451-60 (1995) PMID:7545511
* Puanglek S et al. In vitro synthesis of linear alpha-1,3-glucan and chemical modification to ester derivatives exhibiting outstanding thermal properties. Sci Rep 6:30479 (2016) PMID:27469976
